Nucks1 (MGI:MGI:1934811)
Organism: Mus musculus
Type: Gene Ontology causal activity model

Annotated activities:
- Nucks1 acts causally upstream of or within positive regulation of insulin receptor signaling pathway [mutant phenotype: PMID 24931609]
- Nucks1 acts causally upstream of or within glucose homeostasis [mutant phenotype: PMID 24931609]
Other statements:
- Nucks1 (located in nucleus) [direct assay: PMID 11298763]